Glycolysis in Neisseria meningitidis serogroup B (strain ATCC BAA-335 / MC58)

Class: Carbohydrate degradation

Sub-pathway: D-glyceraldehyde 3-phosphate and glycerone phosphate from D-glucose
Step 2 of 4: Glucose-6-phosphate isomerase 1, gene pgi1 (NMB1388), UniProt Q9JYX3, EC 5.3.1.9
  alpha-D-glucose 6-phosphate = beta-D-fructose 6-phosphate [RHEA:11816]
  Location: Cytoplasm
  Function: Catalyzes the reversible isomerization of glucose-6-phosphate to fructose-6-phosphate.
  Evidence for the pathway: by sequence model
Step 2 of 4: Glucose-6-phosphate isomerase 2, gene pgi2 (NMB0334), UniProt Q9K153, EC 5.3.1.9
  alpha-D-glucose 6-phosphate = beta-D-fructose 6-phosphate [RHEA:11816]
  Location: Cytoplasm
  Function: Catalyzes the reversible isomerization of glucose-6-phosphate to fructose-6-phosphate.
  Evidence for the pathway: by sequence model

Sub-pathway: D-glyceraldehyde 3-phosphate from glycerone phosphate
Step 1 of 1: Triosephosphate isomerase, gene tpiA (NMB1887), UniProt Q9JXT8, EC 5.3.1.1
  D-glyceraldehyde 3-phosphate = dihydroxyacetone phosphate [RHEA:18585]
  Location: Cytoplasm
  Function: Involved in the gluconeogenesis. Catalyzes stereospecifically the conversion of dihydroxyacetone phosphate (DHAP) to D-glyceraldehyde-3-phosphate (G3P).
  Evidence for the pathway: by sequence model

Sub-pathway: pyruvate from D-glyceraldehyde 3-phosphate
Step 2 of 5: Phosphoglycerate kinase, gene pgk (NMB0010), UniProt Q9K1R0, EC 2.7.2.3
  (2R)-3-phosphoglycerate + ATP = (2R)-3-phospho-glyceroyl phosphate + ADP [RHEA:14801]
  Location: Cytoplasm
Step 3 of 5: 2,3-bisphosphoglycerate-dependent phosphoglycerate mutase, gene gpmA (NMB1604), UniProt Q9JYF7, EC 5.4.2.11
  (2R)-2-phosphoglycerate = (2R)-3-phosphoglycerate [RHEA:15901]
  Evidence for the pathway: by sequence model
Step 4 of 5: Enolase, gene eno (NMB1285), UniProt Q9JZ53, EC 4.2.1.11
  (2R)-2-phosphoglycerate = phosphoenolpyruvate + H2O [RHEA:10164]
  Cofactors: Mg(2+)
  Location: Cytoplasm. Secreted. Cell surface
  Function: Catalyzes the reversible conversion of 2-phosphoglycerate (2-PG) into phosphoenolpyruvate (PEP). It is essential for the degradation of carbohydrates via glycolysis.
  Evidence for the pathway: by sequence model
